Curated chemical-gene interactions, Comparative Toxicogenomics Database
Organism: Rattus norvegicus

The compound results in increased expression of mRNA:
- Egr1, Fos (PMID 10723097)
- Nos2 (PMID 16933320)

The compound results in increased expression of protein:
- Nos2 (PMID 16933320)
- Ucp2 (PMID 18183618)

The compound results in decreased secretion of protein:
- Ins1 (PMID 24425765)

Interactions in context:
- BCL2 protein results in decreased susceptibility to the compound (PMID 19361538)
- [[pirinixic acid results in increased expression of UCP2 protein] which results in decreased expression of BCL2 protein] which results in increased susceptibility to the compound (PMID 19361538)
- the compound promotes the reaction [[pirinixic acid results in increased expression of UCP2 protein] which results in increased degradation of BCL2 protein] (PMID 19361538)
- the compound inhibits the reaction [Adenosine Triphosphate results in increased expression of EGR1 mRNA] (PMID 10723097)
- the compound inhibits the reaction [Adenosine Triphosphate results in increased expression of FOS mRNA] (PMID 10723097)
- Buthionine Sulfoximine promotes the reaction [the compound results in increased expression of NOS2 protein] (PMID 16933320)
- Ethacrynic Acid promotes the reaction [the compound results in increased expression of NOS2 protein] (PMID 16933320)
- N-(3-(aminomethyl)benzyl)acetamidine inhibits the reaction [the compound results in increased expression of NOS2 protein] (PMID 16933320)
- S-ethyl glutathione inhibits the reaction [the compound results in increased expression of NOS2 protein] (PMID 16933320)
- SN50 peptide inhibits the reaction [the compound results in increased expression of NOS2 protein] (PMID 16933320)
- dihydroxy-vitamin D3 inhibits the reaction [pirinixic acid promotes the reaction [the compound results in increased expression of UCP2 protein]] (PMID 18183618)
- dihydroxy-vitamin D3 inhibits the reaction [the compound results in increased expression of UCP2 protein] (PMID 18183618)
- pirinixic acid promotes the reaction [the compound results in increased expression of UCP2 protein] (PMID 18183618)
- the compound promotes the reaction [[pirinixic acid results in increased expression of UCP2 protein] which results in increased abundance of Hydrogen Peroxide] (PMID 19361538)

Effects on cell and tissue processes:
- Buthionine Sulfoximine promotes the reaction [the compound results in increased cell death], in Mesencephalon, Cells, Cultured (PMID 16933320)
- Ethacrynic Acid promotes the reaction [the compound results in increased cell death], in Mesencephalon, Cells, Cultured (PMID 16933320)
- N-(3-(aminomethyl)benzyl)acetamidine inhibits the reaction [the compound results in increased cell death], in Mesencephalon, Cells, Cultured (PMID 16933320)
- Oxaloacetates inhibits the reaction [the compound inhibits the reaction [S-(1,2-dichlorovinyl)cysteine results in increased cell death]], in Kidney Tubules, Proximal, Cells, Cultured (PMID 7476924)
- the compound inhibits the reaction [S-(1,2-dichlorovinyl)cysteine results in increased cell death], in Kidney Tubules, Proximal, Cells, Cultured (PMID 7476924)
- the compound results in increased cell death, in Mesencephalon, Cells, Cultured (PMID 16933320)
- Thenoyltrifluoroacetone inhibits the reaction [the compound inhibits the reaction [S-(1,2-dichlorovinyl)cysteine results in increased cell death]], in Kidney Tubules, Proximal, Cells, Cultured (PMID 7476924)
- the compound inhibits the reaction [Deferoxamine results in increased histamine secretion mediated by immunoglobulin], in Peritoneum, Mast Cells (PMID 6188682)
- Buthionine Sulfoximine promotes the reaction [the compound results in increased membrane lipid catabolic process], in Mesencephalon, Cells, Cultured (PMID 16933320)
- Ethacrynic Acid promotes the reaction [the compound results in increased membrane lipid catabolic process], in Mesencephalon, Cells, Cultured (PMID 16933320)
- N-(3-(aminomethyl)benzyl)acetamidine inhibits the reaction [the compound results in increased membrane lipid catabolic process], in Mesencephalon, Cells, Cultured (PMID 16933320)
- the compound results in increased membrane lipid catabolic process, in Mesencephalon, Cells, Cultured (PMID 16933320)
- S-ethyl glutathione inhibits the reaction [the compound results in increased membrane lipid catabolic process], in Mesencephalon, Cells, Cultured (PMID 16933320)
- the compound results in decreased mitochondrial electron transport, cytochrome c to oxygen, in Islets of Langerhans, Cells, Cultured (PMID 24425765)
- Chlorpyrifos inhibits the reaction [[the compound results in increased regulation of systemic arterial blood pressure by chemoreceptor signaling] which results in increased negative regulation of heart rate], in Cardiovascular System (PMID 29471072)
- [the compound results in increased regulation of systemic arterial blood pressure by chemoreceptor signaling] which results in increased negative regulation of heart rate, in Cardiovascular System (PMID 29471072)
- Chlorpyrifos inhibits the reaction [[the compound results in increased regulation of systemic arterial blood pressure by chemoreceptor signaling] which results in increased positive regulation of blood pressure], in Cardiovascular System (PMID 29471072)
- [the compound results in increased regulation of systemic arterial blood pressure by chemoreceptor signaling] which results in increased positive regulation of blood pressure, in Cardiovascular System (PMID 29471072)
- the compound results in decreased positive regulation of insulin secretion involved in cellular response to glucose stimulus, in Islets of Langerhans, Cells, Cultured (PMID 24425765)
- Chlorpyrifos inhibits the reaction [the compound results in increased regulation of systemic arterial blood pressure by chemoreceptor signaling], in Cardiovascular System (PMID 29471072)
- the compound results in increased regulation of systemic arterial blood pressure by chemoreceptor signaling, in Cardiovascular System (PMID 29471072)
- Ethacrynic Acid promotes the reaction [the compound results in increased response to oxidative stress], in Mesencephalon, Cells, Cultured (PMID 16933320)
- Oxaloacetates inhibits the reaction [the compound inhibits the reaction [S-(1,2-dichlorovinyl)cysteine results in increased response to oxidative stress]], in Kidney Tubules, Proximal, Cells, Cultured (PMID 7476924)
- the compound inhibits the reaction [S-(1,2-dichlorovinyl)cysteine results in increased response to oxidative stress], in Kidney Tubules, Proximal, Cells, Cultured (PMID 7476924)
- the compound results in increased response to oxidative stress, in Mesencephalon, Cells, Cultured (PMID 16933320)
- Thenoyltrifluoroacetone inhibits the reaction [the compound inhibits the reaction [S-(1,2-dichlorovinyl)cysteine results in increased response to oxidative stress]], in Kidney Tubules, Proximal, Cells, Cultured (PMID 7476924)

Compound: Potassium Cyanide (MeSH D011190)
